Glycogen biosynthesis in Jannaschia sp. (strain CCS1)

Class: Glycan biosynthesis

Member: Glycogen synthase, gene glgA (Jann_3115), UniProt Q28MN0, EC 2.4.1.21
  [(1->4)-alpha-D-glucosyl](n) + ADP-alpha-D-glucose = [(1->4)-alpha-D-glucosyl](n+1) + ADP + H(+) [RHEA:18189]
  Function: Synthesizes alpha-1,4-glucan chains using ADP-glucose.
  Evidence for the pathway: by sequence model
Member: 1,4-alpha-glucan branching enzyme GlgB, gene glgB (Jann_3113), UniProt Q28MN2, EC 2.4.1.18
  Transfers a segment of a (1->4)-alpha-D-glucan chain to a primary hydroxy group in a similar glucan chain.
  Function: Catalyzes the formation of the alpha-1,6-glucosidic linkages in glycogen by scission of a 1,4-alpha-linked oligosaccharide from growing alpha-1,4-glucan chains and the subsequent attachment of the oligosaccharide to the alpha-1,6 position.
  Evidence for the pathway: by sequence model
Member: Glucose-1-phosphate adenylyltransferase, gene glgC (Jann_3114), UniProt Q28MN1, EC 2.7.7.27
  alpha-D-glucose 1-phosphate + ATP + H(+) = ADP-alpha-D-glucose + diphosphate [RHEA:12120]
  Evidence for the pathway: by sequence model
